Pathway: biotin biosynthesis
Organism: Escherichia coli O157:H7 (strain EC4115 / EHEC)

Class: Cofactor biosynthesis

Member: 8-amino-7-oxononanoate synthase, gene bioF (ECH74115_0924), UniProt B5YRL5, EC 2.3.1.47
  6-carboxyhexanoyl-[ACP] + L-alanine + H(+) = (8S)-8-amino-7-oxononanoate + holo-[ACP] + CO2 [RHEA:42288]
  Cofactors: pyridoxal 5'-phosphate
  Function: Catalyzes the decarboxylative condensation of pimeloyl-[acyl-carrier protein] and L-alanine to produce 8-amino-7-oxononanoate (AON), [acyl-carrier protein], and carbon dioxide.
  Evidence for the pathway: by sequence model
Member: Pimeloyl-[acyl-carrier protein] methyl ester esterase, gene bioH (ECH74115_4719), UniProt B5YTW3, EC 3.1.1.85
  6-carboxyhexanoyl-[ACP] methyl ester + H2O = 6-carboxyhexanoyl-[ACP] + methanol + H(+) [RHEA:42700]
  Location: Cytoplasm
  Function: The physiological role of BioH is to remove the methyl group introduced by BioC when the pimeloyl moiety is complete. It allows to synthesize pimeloyl-ACP via the fatty acid synthetic pathway through the hydrolysis of the ester bonds of pimeloyl-ACP esters.
  Evidence for the pathway: by sequence model

Sub-pathway: biotin from 7,8-diaminononanoate
Step 2 of 2: Biotin synthase, gene bioB (ECH74115_0923), UniProt B5YRL4, EC 2.8.1.6
  (4R,5S)-dethiobiotin + (sulfur carrier)-SH + 2 reduced [2Fe-2S]-[ferredoxin] + 2 S-adenosyl-L-methionine = (sulfur carrier)-H + biotin + 2 5'-deoxyadenosine + 2 L-methionine + 2 oxidized [2Fe-2S]-[ferredoxin] [RHEA:22060]
  Cofactors: [4Fe-4S] cluster, [2Fe-2S] cluster
  Evidence for the pathway: by sequence model
